RHEA:19233: palmitoyl-protein hydrolase

Enzyme classification: EC 3.1.2.22, palmitoyl-protein hydrolase
Equation: S-hexadecanoyl-L-cysteinyl-[protein] + H2O = L-cysteinyl-[protein] + hexadecanoate + H(+)
Participants:
- S-hexadecanoyl-L-cysteinyl-[protein]: GENERIC:11032; reactive part S-hexadecanoyl-L-cysteine residue (CHEBI:74151)
- H2O [water]: CHEBI:15377; formula H2O, charge 0; SMILES O
- L-cysteinyl-[protein]: GENERIC:10131; reactive part L-cysteine residue (CHEBI:29950)
- hexadecanoate: CHEBI:7896; formula C16H31O2, charge -1; SMILES CCCCCCCCCCCCCCCC(=O)[O-]
- H(+) [hydron]: CHEBI:15378; formula H, charge 1; SMILES [H+]
Reaction SMILES (left to right): *N[C@@H](CSC(=O)CCCCCCCCCCCCCCC)C(*)=O.[H]O[H]>>*N[C@@H](CS)C(*)=O.CCCCCCCCCCCCCCCC(=O)[O-].[H+]
Status: approved, chemically balanced.
Gene Ontology function: GO:0008474 palmitoyl-(protein) hydrolase activity
Cross-references: MetaCyc 3.1.2.22-RXN; KEGG R01705
Specific form of: a thioester + H2O = a thiol + a carboxylate + H(+) (RHEA:82919)

Enzymes curated in Swiss-Prot (82 proteins, 32 organisms):
- Bos taurus (Bovine): ABHD17C, Alpha/beta hydrolase domain-containing protein 17C (A5PKD9; by similarity); PPT1, Palmitoyl-protein thioesterase 1 (P45478; experimental; PMID:7916016); CLN5, Bis(monoacylglycero)phosphate synthase CLN5 (Q1ZYR0; physiological direction left-to-right; by similarity); ABHD17A, Alpha/beta hydrolase domain-containing protein 17A (Q2HJ19; by similarity); LYPLA1, Acyl-protein thioesterase 1 (Q3MHR0; by similarity); ABHD10, Palmitoyl-protein thioesterase ABHD10, mitochondrial (Q5E9H9; physiological direction left-to-right; by similarity)
- Homo sapiens (Human): CLN5, Bis(monoacylglycero)phosphate synthase CLN5 (O75503; physiological direction left-to-right; experimental; PMID:35427157); LYPLA1, Acyl-protein thioesterase 1 (O75608; experimental; PMID:22399288, PMID:37802024); LYPLA2, Acyl-protein thioesterase 2 (O95372; experimental; PMID:28826475); PPT1, Palmitoyl-protein thioesterase 1 (P50897; experimental; PMID:10658183, PMID:12855696); ABHD17B, Alpha/beta hydrolase domain-containing protein 17B (Q5VST6; experimental; PMID:26701913); LYPLAL1, Lysophospholipase-like protein 1 (Q5VWZ2; physiological direction left-to-right; experimental; PMID:22399288, PMID:37802025); DESI1, Desumoylating isopeptidase 1 (Q6ICB0; physiological direction left-to-right; experimental; PMID:35427157); ABHD17C, Alpha/beta hydrolase domain-containing protein 17C (Q6PCB6; experimental; PMID:26701913); CPT1C, Palmitoyl thioesterase CPT1C (Q8TCG5; physiological direction left-to-right; experimental; PMID:30135643); ABHD17A, Alpha/beta hydrolase domain-containing protein 17A (Q96GS6; experimental; PMID:26701913); DESI2, Deubiquitinase DESI2 (Q9BSY9; physiological direction left-to-right; experimental; PMID:35427157); ABHD10, Palmitoyl-protein thioesterase ABHD10, mitochondrial (Q9NUJ1; physiological direction left-to-right; experimental; PMID:31740833)
- Mus musculus (Mouse): Ppt1, Palmitoyl-protein thioesterase 1 (O88531; by similarity); Lypla1, Acyl-protein thioesterase 1 (P97823; by similarity); Lyplal1, Lysophospholipase-like protein 1 (Q3UFF7; physiological direction left-to-right; by similarity); Cln5, Bis(monoacylglycero)phosphate synthase CLN5 (Q3UMW8; physiological direction left-to-right; experimental; PMID:35427157); Abhd10, Palmitoyl-protein thioesterase ABHD10, mitochondrial (Q6PE15; physiological direction left-to-right; experimental; PMID:31740833); Abhd17b, Alpha/beta hydrolase domain-containing protein 17B (Q7M759; experimental; PMID:27307232, PMID:28521134); Cpt1c, Palmitoyl thioesterase CPT1C (Q8BGD5; physiological direction left-to-right; by similarity); Abhd17c, Alpha/beta hydrolase domain-containing protein 17C (Q8VCV1; experimental; PMID:27307232); Abhd17a, Alpha/beta hydrolase domain-containing protein 17A (Q99JW1; by similarity); Desi1, Desumoylating isopeptidase 1 (Q9CQT7; physiological direction left-to-right; by similarity); Desi2, Deubiquitinase DESI2 (Q9D291; physiological direction left-to-right; by similarity); Lypla2, Acyl-protein thioesterase 2 (Q9WTL7; experimental; PMID:38538834)
- Rattus norvegicus (Rat): Abhd17c, Alpha/beta hydrolase domain-containing protein 17C (B5DFK7; by similarity); Cpt1c, Palmitoyl thioesterase CPT1C (F1LN46; physiological direction left-to-right; by similarity); Ppt1, Palmitoyl-protein thioesterase 1 (P45479; by similarity); Lypla1, Acyl-protein thioesterase 1 (P70470; by similarity); Desi1, Desumoylating isopeptidase 1 (Q4KM30; physiological direction left-to-right; by similarity); Abhd10, Palmitoyl-protein thioesterase ABHD10, mitochondrial (Q5I0K5; physiological direction left-to-right; by similarity); Abhd17a, Alpha/beta hydrolase domain-containing protein 17A (Q5XIJ5; experimental; PMID:27307232); Desi2, Deubiquitinase DESI2 (Q5XIT6; physiological direction left-to-right; by similarity); Abhd17b, Alpha/beta hydrolase domain-containing protein 17B (Q6AY17; by similarity); Lypla2, Acyl-protein thioesterase 2 (Q9QYL8; by similarity)
- Saccharomyces cerevisiae (strain ATCC 204508 / S288c) (Baker's yeast): YLR118C, Acyl-protein thioesterase 1 (Q12354; experimental; PMID:12080046)
- Aspergillus fumigatus (strain ATCC MYA-4609 / CBS 101355 / FGSC A1100 / Af293) (Neosartorya fumigata): AFUA_6G02780, Acyl-protein thioesterase 1 (Q4WCX7; by similarity)
- Aspergillus nidulans (strain FGSC A4 / ATCC 38163 / CBS 112.46 / NRRL 194 / M139) (Emericella nidulans): AN8748, Acyl-protein thioesterase 1 (Q5ASI2; by similarity)
- Caenorhabditis elegans: ppt-1, Palmitoyl-protein thioesterase 1 (Q20390; physiological direction left-to-right; curator inference; PMID:15672447); aho-3, Alpha/beta hydrolase domain-containing protein aho-3 (Q21221; by similarity)
- Candida albicans (strain SC5314 / ATCC MYA-2876) (Yeast): CAALFM_C502400WA, Acyl-protein thioesterase 1 (Q5AGD1; by similarity)
- Candida glabrata (strain ATCC 2001 / BCRC 20586 / JCM 3761 / NBRC 0622 / NRRL Y-65 / CBS 138) (Yeast) (Nakaseomyces glabratus): CAGL0D02398g, Acyl-protein thioesterase 1 (Q6FW75; by similarity)
- Canis lupus familiaris (Dog) (Canis familiaris): CLN5, Bis(monoacylglycero)phosphate synthase CLN5 (Q5JZQ9; physiological direction left-to-right; by similarity)
- Cryptococcus deneoformans (strain B-3501A) (Cryptococcus neoformans var. neoformans serotype D): CNBF2260, Acyl-protein thioesterase 1 (P0CL95; by similarity)
- Cryptococcus deneoformans (strain JEC21 / ATCC MYA-565) (Cryptococcus neoformans var. neoformans serotype D): CNF02430, Acyl-protein thioesterase 1 (P0CL94; by similarity)
- Danio rerio (Zebrafish) (Brachydanio rerio): desi2, Deubiquitinase DESI2 (Q6DC39; physiological direction left-to-right; by similarity); abhd17c, Alpha/beta hydrolase domain-containing protein 17C (Q7ZVZ7; by similarity)
- Debaryomyces hansenii (strain ATCC 36239 / CBS 767 / BCRC 21394 / JCM 1990 / NBRC 0083 / IGC 2968) (Yeast) (Torulaspora hansenii): DEHA2D06534g, Acyl-protein thioesterase 1 (Q6BSS8; by similarity)
- Dictyostelium discoideum (Social amoeba): ppt3, Palmitoyl-protein thioesterase 3 (Q54CM0); DDB_G0282005, Acyl-protein thioesterase 1 homolog 1 (Q54T49; by similarity); DDB_G0268064, Acyl-protein thioesterase 1 homolog 2 (Q55FK4; by similarity)
- Drosophila melanogaster (Fruit fly): Ppt1, Palmitoyl-protein thioesterase 1 (Q9W3C7; physiological direction left-to-right; curator inference; PMID:12909364)
- Eremothecium gossypii (strain ATCC 10895 / CBS 109.51 / FGSC 9923 / NRRL Y-1056) (Yeast) (Ashbya gossypii): AGL188W, Acyl-protein thioesterase 1 (Q750X7; by similarity)
- Gallus gallus (Chicken): DESI2, Deubiquitinase DESI2 (Q5ZIV7; physiological direction left-to-right; by similarity); ABHD17B, Alpha/beta hydrolase domain-containing protein 17B (Q5ZJ01; by similarity); ABHD17C, Alpha/beta hydrolase domain-containing protein 17C (Q5ZJX1; by similarity)
- Gibberella zeae (strain ATCC MYA-4620 / CBS 123657 / FGSC 9075 / NRRL 31084 / PH-1) (Wheat head blight fungus) (Fusarium graminearum): FGRAMPH1_01T20223, Acyl-protein thioesterase 1 (Q4I8Q4; by similarity)
- Kluyveromyces lactis (strain ATCC 8585 / CBS 2359 / DSM 70799 / NBRC 1267 / NRRL Y-1140 / WM37) (Yeast) (Candida sphaerica): KLLA0F17908g, Acyl-protein thioesterase 1 (Q6CJK6; by similarity)
- Macaca fascicularis (Crab-eating macaque) (Cynomolgus monkey): PPT1, Palmitoyl-protein thioesterase 1 (Q8HXW6; by similarity)
- Mycosarcoma maydis (Corn smut fungus) (Ustilago maydis): UMAG_00130, Acyl-protein thioesterase 1 (Q4PID3; by similarity)
- Neurospora crassa (strain ATCC 24698 / 74-OR23-1A / CBS 708.71 / DSM 1257 / FGSC 987): B2J23.070, Acyl-protein thioesterase 1 (Q9HFJ5; by similarity)
- Oryctolagus cuniculus (Rabbit): LYPLA1, Acyl-protein thioesterase 1 (O77821; by similarity)
- Ovis aries (Sheep): CLN5, Bis(monoacylglycero)phosphate synthase CLN5 (A2TJ54; physiological direction left-to-right; by similarity)
- Pongo abelii (Sumatran orangutan) (Pongo pygmaeus abelii): DESI2, Deubiquitinase DESI2 (Q5R456; physiological direction left-to-right; by similarity); LYPLAL1, Lysophospholipase-like protein 1 (Q5R8C2; physiological direction left-to-right; by similarity); LYPLA1, Acyl-protein thioesterase 1 (Q5RBR7; by similarity); ABHD10, Palmitoyl-protein thioesterase ABHD10, mitochondrial (Q5REX5; physiological direction left-to-right; by similarity)
- Schizosaccharomyces pombe (strain 972 / ATCC 24843) (Fission yeast): SPAC8E11.04c, Acyl-protein thioesterase 1 (O42881; by similarity); pdf1, Palmitoyl-protein thioesterase-dolichyl pyrophosphate phosphatase fusion 1 (O59747)
- Sus scrofa (Pig): DESI2, Deubiquitinase DESI2 (A3QRX8; physiological direction left-to-right; by similarity)
- Xenopus laevis (African clawed frog): desi2, Deubiquitinase DESI2 (Q5PQ09; physiological direction left-to-right; by similarity); abhd17b, Alpha/beta hydrolase domain-containing protein 17B (Q6DCC5; by similarity); abhd17c, Alpha/beta hydrolase domain-containing protein 17C (Q6DD70; by similarity); desi1, Desumoylating isopeptidase 1 (Q6GLM5; physiological direction left-to-right; by similarity)
- Xenopus tropicalis (Western clawed frog) (Silurana tropicalis): abhd17b, Alpha/beta hydrolase domain-containing protein 17B (Q6DEY3; by similarity); abhd17c, Alpha/beta hydrolase domain-containing protein 17C (Q6GL10; by similarity)
- Yarrowia lipolytica (strain CLIB 122 / E 150) (Yeast) (Candida lipolytica): YALI0A18337g, Acyl-protein thioesterase 1 (Q6CGL4; by similarity)

Literature: PMID:10781062, PMID:8786130, PMID:7651163, PMID:15075260, PMID:8663305
